SCRN1 (Homo sapiens): relations recorded in Comparative Toxicogenomics Database
Gene-to-gene relations here were derived automatically, often by joining two papers through a shared chemical. They need not mean that one gene acts on the other.

SCRN1 has its expression controlled by FGF2 [PMID 37664457].
SCRN1 has its state changed by AQP7 [PMID 11972053, 32406909]; AQP9 [PMID 11972053, 19341753, 32406909]; AS3MT [PMID 28537708, 32406909]; CTSL [PMID 23968587, 32406909]; GSTO1 [PMID 16930657, 32406909]; PNP [PMID 12928150, 19248796, 32406909]; SLCO1B1 [PMID 16479312, 32406909].
SCRN1 is affected by 5-aza-2'-deoxycytidine [PMID 16367923, 23300844]; Bisphenol B [PMID 34186270]; N(alpha)-methyl-L-tryptophan [PMID 31054353]; N-Nitrosopyrrolidine [PMID 32234424]; O-methyleugenol [PMID 32234424]; Resveratrol [PMID 23557933]; aflatoxin B1 [PMID 22100608, 27153756, 32234424]; all-trans-retinoic acid [PMID 21934132]; aristolochic acid A [PMID 33212167]; arsenite(3-) [PMID 32406909]; atrazine [PMID 22378314]; azoxystrobin [PMID 33512557]; benzo[a]pyrene [PMID 27901495, 32234424]; bisphenol A [PMID 25181051, 29275510, 35479511, 37567409]; butanal [PMID 26079696]; cisplatin [PMID 23300844]; cobalt dichloride [PMID 19320972]; copper(II) sulfate [PMID 19549813]; cyclosporin A [PMID 20106945, 27989131]; deguelin [PMID 33512557]; entinostat [PMID 27188386]; hydrogen peroxide [PMID 20044591]; ivermectin [PMID 32959892]; ozone [PMID 35430440]; paracetamol [PMID 26690555].
SCRN1 is affected by phenobarbital [PMID 19084549]; picoxystrobin [PMID 33512557]; pyrimidifen [PMID 33512557]; rotenone [PMID 33512557]; valproic acid [PMID 21427059, 23179753, 25979313, 27188386, 29154799]; vorinostat [PMID 20543569].
SCRN1 is in a complex with G3BP1.